senkirkine
Rattus norvegicus, Comparative Toxicogenomics Database, MeSH C009238

Senkirkine results in increased expression of mRNA:
- Abcb1b, Adam8, Adgrl4, Aldh1a1, Arhgap11a, Atad2, Bmp3, Ccna2, Ccne2, Ccng1, Cd80, Cdkn1a, Cenpe, Ckap2, Cyria, Ddias, Diaph3, Dtl, Eda2r, Ercc6l, Esco2, Gria3, Hmmr, Il13ra2, Kif11, Knl1, Kntc1, Lyve1, Mastl, Mcm5, Mgmt, Mki67, Mybl1, Ndc80, Nrcam, Nusap1, Pclaf, Prc1, Smc2, Stmn1, Top2a, Tpx2, Ttk, Tyms, Zwilch (PMID 32419051)
- Adgre4, Amz1, C3ar1, Clec4a1, Emilin2, Grk3, Itgal, Itgb2, Mal, Pstpip2, Samsn1, Slc13a4, Slc38a7, Stc1, Steap4, Tlr7, Tlr8, Treml4 (PMID 34185104)

Senkirkine results in decreased expression of mRNA:
- Clec4f, Csf1r, Gzma, Inmt, Stac3 (PMID 32419051)
